mixl1 (ZFIN:ZDB-GENE-000208-20)
GO-CAM causal activity model. Organism: Danio rerio.

Annotated activities:
- mixl1 acts causally upstream of or within heart morphogenesis [PMID 12397099]
- mixl1 acts causally upstream of or within embryonic heart tube development [PMID 16672336]
- mixl1 acts causally upstream of or within embryonic pattern specification [PMID 12889061]
- mixl1 acts causally upstream of or within endoderm formation [PMID 16198294]
- mixl1 acts causally upstream of or within endoderm development [PMID 17026981]
- mixl1 has protein binding [PMID 16198294]